EC 1.8.1.21: dissimilatory dimethyldisulfide reductase (BRENDA)
Reaction: 2 methanethiol + NAD+ = dimethyl disulfide + NADH + H+
Class: Oxidoreductases > Acting on a sulfur group of donors > With NAD+ or NADP+ as acceptor

Ramirez, M.; Fernandez, M.; Granada, C.; Le Borgne, S.; Gomez, J.M.; Cantero, D. Biofiltration of reduced sulphur compounds and community analysis of sulphur-oxidizing bacteria (2011), Biores. Technol., 102, 4047-4053 .
Organisms: Thiobacillus thioparus
Application: degradation (application of strain in a two-stage biotrickling filter for simultaneous treatment of hydrogen sulfide, methanethiol, dimethyl sulfide and dimethyl disulfide. The first biofilter is inoculated with Acidithiobacillus thiooxidans and the second one with Thiobacillus thioparus. For separate feeds of reduced sulfur compounds, the elimination capacity order is dimethyl disulfide > dimethyl sulfide > methanethiol)

Smith, N.A.; Kelly, D.P. Isolation and physiological characterization of autotrophic sulphur bacteria oxidizing dimethyl disulphide as sole source of energy (1988), J. Gen. Microbiol., 134, 1407-1417 .
Organisms: Thiobacillus thioparus, Thiobacillus thioparus E6
Natural substrates and products: 2 methanethiol + NAD+ -> dimethyl disulfide + NADH + H+ [Thiobacillus thioparus, Thiobacillus thioparus E6]
Function: physiological function (the bacterium is capable of growth as Calvin cycle autotroph on inorganic sulfur compounds, methylated sulfides or thiocyanate. Methanethiol, sulfide, formaldehyde and formate, but not dimethyl sulfide, may be implicated as intermediates in dimethyl disulfide metabolism) [Thiobacillus thioparus]